# large subunit ribosomal protein L19e
KEGG ortholog K02885
Symbol: RP-L19e, RPL19

Pathways:
* Ribosome (map03010)
* Coronavirus disease - COVID-19 (map05171)

Functional classification:
* KEGG Orthology (KO) > Brite Hierarchies > Protein families: genetic information processing > Ribosome
* Ribosome > Ribosomal proteins > Eukaryotes > Large subunit
* Ribosome > Ribosomal proteins > Archaea > Large subunit
* Ribosomal proteins [br01610.html] > Ribosomal proteins in prokaryotes and eukaryotes

Genes in model organisms:
* Homo sapiens (human): RPL19
* Mus musculus (house mouse): Rpl19
* Drosophila melanogaster (fruit fly): RpL19
* Caenorhabditis elegans (nematode): rpl-19
* Saccharomyces cerevisiae (budding yeast): RPL19B, RPL19A
* Arabidopsis thaliana (thale cress): emb2386, AT3G16780, AT4G02230, AT4G16030
* Rattus norvegicus (rat): Rpl19-ps10, Rpl19-ps25, Rpl19
* Danio rerio (zebrafish): rpl19
* Schizosaccharomyces pombe (fission yeast): rpl1902, rpl1901
* Oryza sativa japonica (Japanese rice): 4332773, 4333317

Cross-references:
* COG: COG2147
* GO: 0022625

References:
* Aliza D et al. The ribosomal protein L19 mRNA is induced by copper exposure in the swordtail fish, Xiphophorus helleri. Mol Biol Rep 39:4823-9 (2012) doi:10.1007/s11033-011-1275-3
* Kumabe T et al. Human cDNAs encoding elongation factor 1 gamma and the ribosomal protein L19. Nucleic Acids Res 20:2598 (1992) PMID:1598220
